Candidate Mus musculus genes, from OCR of the figure and alias matching: Ezh2, Suz12, Eed

Caption: A. Targeting MUC1-C genetically or pharmacologically with the GO-203 inhibitor downregulates EZH2, SUZ12 and EED expression in TNBC, NSCLC and prostate cancer cells, demonstrating that MUC1-C induces multiple PRC2 components. B. MUC1-C drives EZH2 transcription by two mechanisms; (i) E2F-mediated activation of the EZH2 promoter, and (ii) binding of NF-κB p65 complexes to consensus sites in the EZH2 intron 1 enhancer region . The EZH2 promoter and enhancer regions include CpG islands (−1046 to −56; +161 to +914) and CTCF binding sites (−603 to −598, −468 to −463; +292 to +297, +702 to +707) for forming a potential loop structure by the CTCF-cohesin complex. C. MUC1-C also activates SUZ12 and EED transcription by E2F, in concert with previous work , , and by NF-κB p65 (unpublished data). MUC1-C thereby integrates EZH2, SUZ12 and EED expression by E2F signaling and by the inflammatory NF-κB pathway.
Paper: MUC1-C ACTIVATES POLYCOMB REPRESSIVE COMPLEXES AND DOWNREGULATES TUMOR SUPPRESSOR GENES IN HUMAN CANCER CELLS. Hasan Rajabi, et al. Oncogene. ;37(16):2079-2088. PMC5908737, F1
Pathway figure: MUC1-C ACTIVATES POLYCOMB REPRESSIVE COMPLEXES AND DOWNREGULATES TUMOR SUPPRESSOR GENES IN HUMAN CANCER CELLS
